Methylenetetrahydrofolate reductase (Mthfr, UniProt F6Z4F8)

Organism: not recorded
EC: 1.5.1.20
Copies in the complex: 2

Reactions catalysed:
5,10-Methylene-THF + NADH => 5-Methyltetrahydrofolic acid + NAD